Organism: Rattus norvegicus
Source: CORUM
Cell line: liver
Purification: coimmunoprecipitation
Reference: PMID 12070132

Subunits (4):
- Bet1 (Bet1 golgi vesicular membrane trafficking protein): BET1 homolog
- Gosr1 (golgi SNAP receptor complex member 1): Golgi SNAP receptor complex member 1
- Gabarapl2 (GABA type A receptor associated protein like 2): Gamma-aminobutyric acid receptor-associated protein-like 2
- Stx5 (syntaxin 5): Syntaxin-5

Complex: SNARE complex (Stx5, Gosr1, Bet1, Gef2)
SNARE (N-ethylmaleimide-sensitive factor attachment protein receptor) complexes are responsible for membrane fusion in the secretory pathway.Following the MGI nomenclature GEF-2 and GATE-16 are identical.
Functions: vesicle fusion; synaptic vesicle transport; synaptic vesicle exocytosis; Golgi apparatus
